A biochemical reaction

Equation
3-Hydroxybenzoate + Oxygen + NADH + H+ <=> 2,5-Dihydroxybenzoate + NAD+ + H2O

Compounds
* H2O (C00001, H2O)
* NAD+ (C00003, C21H28N7O14P2)
* NADH (C00004, C21H29N7O14P2)
* Oxygen (C00007, O2)
* H+ (C00080, H)
* 3-Hydroxybenzoate (C00587, C7H6O3)
* 2,5-Dihydroxybenzoate (C00628, C7H6O4)

Substrate-product pairs
* NAD+ / NADH (RC00001)
* 3-Hydroxybenzoate / 2,5-Dihydroxybenzoate (RC00046)

Pathways
* Benzoate degradation (map00362)
* Microbial metabolism in diverse environments (map01120)

This reaction is 3-hydroxybenzoate,NADH:oxygen oxidoreductase (6-hydroxylating).
KEGG reaction R02589

Enzymes
* 3-hydroxybenzoate 6-monooxygenase (EC 1.14.13.24)

Orthologs
* 3-hydroxybenzoate 6-monooxygenase (nagX, K22270)

Cross-references
* RHEA: 22695
